Intestinal luminal putrescine is produced by collective biosynthetic pathways of the commensal microbiome
Intestinal luminal putrescine is produced by collective biosynthetic pathways of the commensal microbiome. Atsuo Nakamura, et al. Gut Microbes. 2019;10(2):159-171. PMC6546329, F3

Putrescine collective biosynthetic pathway Proposed putrescine collective biosynthetic pathway via (a) ornithine or (b) agmatine in the intestinal microbiome; ADI, arginine deiminase; ADC, arginine decarboxylase; AgDI, agmatine deiminase; OTC, ornithine carbamoyltransferase; ODC, ornithine decarboxylase; CK, carbamate kinase; PTC, putrescine carbamoyltransferase; NCP, N-carbamoyl putrescine amidase; AdoMetDC, S-adenosylmethionine carboxy-lyase; SPDS, spermidine synthase; AUH, agmatine ureohydrolase; ASS, argininosuccinate synthetase; ASL, argininosuccinate lyase; Carbamoyl-P, carbamoylputrescine; Arg-Suc, argininosuccinate; AdoMet, S-adenosylmethionine; dcAdoMet, S-adenosylmethioninamine; MTA, 5’-methylthioadenosine. Red and blue circles represent 13C and 15N. Red arrows indicate the linear pathway from isotope-labelled arginine (M + 10), black arrows indicate the pathway from isotope-labelled arginine (not M + 10), and the green arrows indicate reverse pathways. Dashed lines show the putative pathway.

Possible Homo sapiens genes, matched automatically to the figure's text: ASL, OTC, AUH
